iKS1317 (BioModels BIOMD0000001087): Galactose metabolism
Organism: an unnamed organism
18 reactions and 26 genes.
The model assigns no subsystems; reactions are grouped by the KEGG pathway of their KEGG reaction, so a group may be only a fragment of its pathway.

reaction | equation | compartment | EC | gene rule | PMID
epimelibiose galactohydrolase | Epimelibiose + H2O => D-Galactose + D-Mannose | cytoplasm | 3.2.1.22 | SCF85.02 [SCO0274] or SCO0284 or SCF11.21 [SCO0541] | -
D-galactose 1-epimerase | D-Galactose <=> alpha-D-Galactose | cytoplasm | 3.1.3.27 | SC4A7.21 [SCO2393] or SC4A7.35 [SCO2407] | -
ATP:alpha-D-galactose 1-phosphotransferase | ATP + alpha-D-Galactose => ADP + alpha-D-Galactose 1-phosphate + H+ | cytoplasm | 2.7.1.6 | SCO3136 | -
UDPglucose--hexose-1-phosphate uridylyltransferase | alpha-D-Galactose 1-phosphate + UDPglucose <=> D-Glucose 1-phosphate + UDPgalactose | cytoplasm | 2.7.7.12 | SCO3138 | -
UTP-glucose-1-phosphate uridylyltransferase (irreversible) | D-Glucose 1-phosphate + H+ + UTP => Diphosphate + UDPglucose | cytoplasm | 2.7.7.9 | gtaB [SCO3182] | -
UDPglucose 4-epimerase | UDPglucose <=> UDPgalactose | cytoplasm | 5.1.3.2 | SCO2988 or SCO3137 or SCE68.24c [SCO3326] or SCH22A.17 [SCO3739] | -
UTP--hexose-1-phosphate uridylyltransferase | alpha-D-Galactose 1-phosphate + H+ + UTP => Diphosphate + UDPgalactose | cytoplasm | 2.7.7.64 | SCO3138 | -
galactose-6-phosphate isomerase | D-Galactose 6-phosphate <=> D-Tagatose 6-phosphate | cytoplasm | - | SCO5849 | -
Phosphofructokinase | ATP + D-Tagatose 6-phosphate => ADP + H+ + D-Tagatose 1,6-biphosphate | cytoplasm | 2.7.1.11, 2.7.1.56, 2.7.1.144 | SCO1214 or SCO2119 or SCO5426 or SCE22.14c [SCO3197] or SCO4283 | -
Tagatose-bisphosphate aldolase | D-Tagatose 1,6-biphosphate <=> Dihydroxyacetone phosphate + Glyceraldehyde 3-phosphate | cytoplasm | 4.1.2.40 | agaZ [SCO5848] and agaY [SCO5852] | -
galactonate dehydratase | D-Galactonate => 2-Dehydro-3-deoxy-D-galactonate + H2O | cytoplasm | 4.2.1.6 | SC4A7.29 [SCO2401] or SCE65.11c [SCO3475] | -
1-alpha-D-Galactosyl-myo-inositol galactohydrolase | 1-alpha-D-Galactosyl-myo-inositol + H2O => D-Galactose + myo-Inositol | cytoplasm | 3.2.1.22 | SCF85.02 [SCO0274] or SCO0284 or SCF11.21 [SCO0541] | -
a-galactosidase (melibiose) | H2O + Melibiose => D-Galactose + D-Glucose | cytoplasm | 3.2.1.22 | SCF85.02 [SCO0274] or SCO0284 or SCF11.21 [SCO0541] | -
galactosylglycerol galactohydrolase | Galactosylglycerol + H2O => D-Galactose + Glycerol | cytoplasm | 3.2.1.22 | SCF85.02 [SCO0274] or SCO0284 or SCF11.21 [SCO0541] | -
melibiitol galactohydrolase | H2O + Melibiitol => D-Galactose + D-Sorbitol | cytoplasm | 3.2.1.22 | SCF85.02 [SCO0274] or SCO0284 or SCF11.21 [SCO0541] | -
Alpha-galactosidase | H2O + Stachyose => D-Galactose + Raffinose | cytoplasm | 3.2.1.22 | SCF85.02 [SCO0274] or SCO0284 or SCF11.21 [SCO0541] | -
raffinose galactohydrolase | H2O + Raffinose => D-Galactose + Sucrose | cytoplasm | 3.2.1.22 | SCF85.02 [SCO0274] or SCO0284 or SCF11.21 [SCO0541] | -
sucrose hydrolyzing enzyme | H2O + Sucrose => D-Fructose + D-Glucose | cytoplasm | 3.2.1.20 | SC1A8A.14 [SCO1394] or SCO2228 or SCH63.27 [SCO3780] or aglA [SCO7010] | -

Genes: SCF85.02, SCO0284, SCF11.21, SCO5849, SC4A7.29, SCE65.11c, SCO1214, SCO2119, SCO5426, SCE22.14c, SCO4283, SC1A8A.14, SCO2228, SCH63.27, aglA, agaZ, agaY, SCO2988, SCO3137, SCE68.24c, SCH22A.17, SCO3138, gtaB, SCO3136, SC4A7.21, SC4A7.35